MNXR109224: R04925

Reaction: 2-(dimethylaminoethyl)phosphonate (MNXM6703) = 2-(methylaminoethyl)phosphonate (MNXM6736)
Not balanced or not checked.
Compounds:
- 2-(dimethylaminoethyl)phosphonate (MNXM6703; chebi:231836), C4H12NO3P, charge 0, SMILES C[NH+](C)CCP(=O)([O-])O
- 2-(methylaminoethyl)phosphonate (MNXM6736; chebi:231835), C3H10NO3P, charge 0, SMILES C[NH2+]CCP(=O)([O-])O

The same reaction in each source database:
- KEGG R04925: N-Monomethyl-2-aminoethylphosphonate <=> N-Dimethyl-2-aminoethylphosphonate
- ModelSEED rxn03370 (R04925): 2-Methylaminoethylphosphonate = 2-Dimethylaminoethylphosphonate
